ADGRL3 (Homo sapiens): relations recorded in Comparative Toxicogenomics Database
This database curates links between chemicals and genes. Its gene-to-gene pairs are inferred by rule, often only because both genes are linked to the same chemical, so the cited papers may not show a direct effect.

ADGRL3 controls production of hexane-1,6-diamine [PMID 25445006].
ADGRL3 has its expression controlled by NOG [PMID 27188386].
ADGRL3 is affected by BKM120 [PMID 36139627]; CGP 52608 [PMID 28238834]; aflatoxin B1 [PMID 30157460]; aristolochic acid A [PMID 33212167]; belinostat [PMID 26272509, 27188386]; benzo[a]pyrene [PMID 27901495]; bisphenol F [PMID 31601247]; coumarin [PMID 35688186]; cyclosporin A [PMID 20106945]; dorsomorphin [PMID 27188386]; doxorubicin [PMID 29803840]; entinostat [PMID 26272509, 27188386]; fulvestrant [PMID 31601247]; genistein [PMID 26865667]; methylmercury chloride [PMID 28001369]; nickel atom [PMID 24768652, 25583101]; panobinostat [PMID 26272509, 27188386]; silicon dioxide [PMID 25895662]; sotorasib [PMID 36139627]; sunitinib [PMID 31533062]; thimerosal [PMID 27188386]; trametinib [PMID 36139627]; trichostatin A [PMID 24935251, 26272509, 27188386]; valproic acid [PMID 23179753, 25979313, 26272509, 27188386]; vorinostat [PMID 26272509, 27188386].
ADGRL3 is in a complex with RORA.